Poxvirus-OPG204 inhibition of type I interferon signaling (Human-Poxvirus)
GO-CAM causal activity model. Organism: Homo sapiens, Vaccinia virus WR.

Activities in causal order:
1. receptor decoy activity, enabled by OPG204 [direct assay: PMID 7758109]
   input: IFNA2 [PMID 7758109]
   occurs in: extracellular region [PMID 11070021]
   part of: symbiont-mediated suppression of host type I interferon-mediated signaling pathway [PMID 11070021]
   directly negatively regulates (-) step 2 (IFNA2 cytokine activity) [direct assay: PMID 7758109]

2. cytokine activity, enabled by IFNA2 [direct assay: PMID 8082511]
   input: IFNAR1 [PMID 21854986]; IFNAR2 [PMID 21854986]
   occurs in: extracellular region [PMID 8082511]
   part of: type I interferon-mediated signaling pathway [PMID 8082511]
   directly positively regulates (+) step 4 (IFNAR1 type I interferon receptor activity) [direct assay: PMID 8082511]; step 3 (IFNAR2 type I interferon receptor activity) [direct assay: PMID 8082511]

3. type I interferon receptor activity, enabled by IFNAR2 [direct assay: PMID 21854986]
   occurs in: membrane [PMID 21854986]
   part of: type I interferon-mediated signaling pathway [PMID 21854986]

4. type I interferon receptor activity, enabled by IFNAR1 [direct assay: PMID 21854986]
   occurs in: membrane [PMID 21854986]
   part of: type I interferon-mediated signaling pathway [PMID 21854986]

Gene products: IFNA2, IFNAR1, IFNAR2, OPG204